Membrane Lipid Metabolism in Plasmodium knowlesi strain H
Subsystem of iAM_Pk459, a genome-scale metabolic model of Plasmodium knowlesi strain H. It holds 2 reactions and 3 genes.
The model file names no subsystems; reactions are grouped by the subsystem or pathway that their identifiers have in BiGG, VMH, KEGG or MetaCyc, so a group may be only a fragment of its pathway.

- 2 Acetyl-CoA <=> Acetoacetyl-CoA + CoA in the cytosol. Acetyl-CoA C-acetyltransferase (EC 2.3.1.9), encoded by PKNH_1231200.
- Acetyl-CoA + ATP + Bicarbonate => ADP + H+ + Malonyl CoA + Phosphate in the cytosol. Acetyl-CoA carboxylase (EC 6.4.1.2), encoded by (PKNH_0611300 or PKNH_1211400) and PKNH_0611300.